N-Formylkynurenine (cpd01749) in ModelSEED biochemistry

formula C11H12N2O4, charge 0, mass 236.0; SMILES [NH3+][C@@H](CC(=O)c1ccccc1NC=O)C(=O)[O-]; InChIKey BYHJHXPTQMMKCA-QMMMGPOBSA-N

Synonyms: (2S)-2-azaniumyl-4-(2-formamidophenyl)-4-oxobutanoate; N-formyl-D-kynurenine; L-Formylkynurenine; N-Formyl-L-kynurenine; N-formyl-L-kynurenine

KEGG C02700; MetaCyc CPD-10488; ChEBI 58629; BiGG Lfmkynr

Formed in:
- O2 + L-Tryptophan => N-Formylkynurenine (rxn00478, EC 1.13.11.11, 1.13.11.52)
- O2 + D-Tryptophan => N-Formylkynurenine (rxn25058, EC 1.13.11.52)
Consumed in:
- H2O + N-Formylkynurenine => Formate + H+ + L-Kynurenine (rxn01437, EC 3.5.1.9)
- H2O + N-Formylkynurenine => L-Alanine + H+ + Formylanthranilate (rxn02767, EC 3.7.1.3)